# PEX19
Organism: Homo sapiens
Identifier: P40855
Protein name: Peroxisomal biogenesis factor 19

Regulation collected from pathway and interaction resources:
PEX3 (Peroxisomal biogenesis factor 3) activates PEX19 [HINT, HPRD, HuRI, IntAct, Lit-BM-17, MPPI, SIGNOR, SPIKE; PMID 10430017, 10704444, 11390669, 11883941, 12096124, 16280322, 20554521, 21102411, 25007327, 25502805, 29997244, 31467278, 33961781, 35271311, 37398436, 38225382, 16189514, 25416956, 27107012, 31515488, 32296183, 32814053, 26186194, 15007061]
FOXP3 (Forkhead box protein P3) regulates transcription of PEX19 [HTRIdb; PMID 20554955]
MYC (Myc proto-oncogene protein) represses transcription of PEX19 [TFactS; PMID 11085504]
STAT6 (Signal transducer and activator of transcription 6) regulates transcription of PEX19 [PAZAR; PMID 21828071]
Binding partners, no direction known: ABCD1 [HINT, HPRD, Lit-BM-17; PMID 10777694, 11883941, 20531392]; ABCD2 [HINT, HPRD, Lit-BM-17, SPIKE; PMID 10704444, 10777694, 11883941, 17145710]; ABCD3 [BioGRID, HINT, HPRD, IntAct, Lit-BM-17, SPIKE; PMID 11453642, 10704444, 10777694, 11883941, 14709540, 21102411, 16189514]; CDKN2A [HPRD, SPIKE; PMID 16582619, 11259404]; CDKN2A [HPRD, SPIKE; PMID 16582619, 11259404]; EGFR [HINT, SPIKE; PMID 15657067, 34591642, 17145710]; IL23A [HuRI, IntAct; PMID 25416956, 32296183]; PEX10 [HINT, HPRD, Lit-BM-17, SPIKE; PMID 10704444, 11390669, 12096124, 16189514]; PEX11A [HPRD, SPIKE; PMID 10704444, 16189514]; PEX11B [HINT, HPRD, IntAct, Lit-BM-17, SPIKE; PMID 10704444, 11390669, 12096124, 14709540, 20531392, 29997244, 31467278, 37398436, 25416956, 32814053, 16189514]; PEX12 [HINT, HPRD, Lit-BM-17, SPIKE; PMID 10704444, 11390669, 12096124, 17145710]; PEX13 [HINT, HPRD, IntAct, Lit-BM-17, SPIKE; PMID 10704444, 11390669, 12096124, 20531392, 17145710]; PEX14 [HINT, HPRD, IntAct, Lit-BM-17, SPIKE; PMID 10704444, 12096124, 19197237, 21525035, 29997244, 31467278, 37398436, 16189514]; PEX16 [HINT, HPRD, IntAct, Lit-BM-17, SPIKE; PMID 11390669, 12096124, 14709540, 20531392, 29997244, 31467278, 33961781, 37398436, 10704444, 25416956, 32814053, 26186194, 16189514]; PEX26 [HINT, HuRI, IntAct; PMID 20531392, 30366024, 32296183]; PMP22 [HPRD, SPIKE; PMID 10704444, 16189514]; PPIB [HuRI, IntAct; PMID 25416956, 32296183]; PXMP2 [BioGRID, HINT, IntAct; PMID 11590176, 14709540, 21102411, 33961781]; SLC25A17 [HINT, HPRD, IntAct, Lit-BM-17, SPIKE; PMID 10704444, 11402059, 14709540, 16189514]; SMAD2 [HPRD, SPIKE; PMID 15231748]

Intercellular roles and location: intracellular